Organism: Bacillus cereus (strain 03BB102)

Sub-pathway: 5-aminolevulinate from L-glutamyl-tRNA(Glu)
Step 1 of 2: Glutamyl-tRNA reductase, gene hemA (BCA_4578), UniProt C1ETR2, EC 1.2.1.70
  (S)-4-amino-5-oxopentanoate + tRNA(Glu) + NADP(+) = L-glutamyl-tRNA(Glu) + NADPH + H(+) [RHEA:12344]
  Function: Catalyzes the NADPH-dependent reduction of glutamyl-tRNA(Glu) to glutamate 1-semialdehyde (GSA).
  Evidence for the pathway: by sequence model
Step 2 of 2: Glutamate-1-semialdehyde 2,1-aminomutase 1, gene hemL1 (BCA_0550), UniProt C1EWG6, EC 5.4.3.8
  (S)-4-amino-5-oxopentanoate = 5-aminolevulinate [RHEA:14265]
  Cofactors: pyridoxal 5'-phosphate
  Location: Cytoplasm
  Evidence for the pathway: by sequence model
Step 2 of 2: Glutamate-1-semialdehyde 2,1-aminomutase 2, gene hemL2 (BCA_4573), UniProt C1ETQ7, EC 5.4.3.8
  (S)-4-amino-5-oxopentanoate = 5-aminolevulinate [RHEA:14265]
  Cofactors: pyridoxal 5'-phosphate
  Location: Cytoplasm
  Evidence for the pathway: by sequence model

Sub-pathway: coproporphyrinogen-III from 5-aminolevulinate
Step 2 of 4: Porphobilinogen deaminase, gene hemC (BCA_4576), UniProt C1ETR0, EC 2.5.1.61
  4 porphobilinogen + H2O = hydroxymethylbilane + 4 NH4(+) [RHEA:13185]
  Cofactors: dipyrromethane
  Function: Tetrapolymerization of the monopyrrole PBG into the hydroxymethylbilane pre-uroporphyrinogen in several discrete steps.
  Evidence for the pathway: by sequence model

Pathway: protoporphyrin-IX biosynthesis (porphyrin-containing compound metabolism) in Bacillus cereus (strain 03BB102).
